1,6-Dihydro-beta-NAD
KEGG compound C21424

## Properties
Formula: C21H29N7O14P2
Exact mass: 665.1248
Mol weight: 665.44

## Reactions
1,6-Dihydro-beta-NAD + H+ + Oxygen <=> NAD+ + Hydrogen peroxide (R11505, EC 1.6.3.5)

## Cross-references
PubChem: 328082967
PDB-CCD: 6V0[PDBj]
